methyl thiocyanate (cpd23746) in ModelSEED biochemistry

formula C2H3NS, charge 0, mass 73.0; SMILES CSC#N; InChIKey VYHVQEYOFIYNJP-UHFFFAOYSA-N

Synonyms: CH3SCN; MeSCN; Methylrhodanid; methyl rhodanate; methyl sulfocyanate

MetaCyc CPD-13128; ChEBI 61112

Formed in:
- S-Adenosyl-L-methionine + Thiocyanate => S-Adenosyl-homocysteine + methyl thiocyanate (rxn22514, EC 2.1.1.-)
- S-Adenosyl-L-methionine + isothiocyanate <=> S-Adenosyl-homocysteine + methyl thiocyanate (rxn49809)